Summary of the mechanism of Dicer regulation in osteogenesis
Dicer-dependent pathway contribute to the osteogenesis mediated by regulation of Runx2. Jie Zhou, et al. Am J Transl Res. 2016;8(12):5354-5369. PMC5209488, Figure 6

Summary of the mechanism of Dicer regulation in osteogenesis. Model demonstrates that Runx2 directly regulates Dicer expression to improve osteogenesis by up-regulating miR21a-5p targeting PTEN through activating Akt/Gsk3β/β-catenin signaling pathway.

Text mining of the figure suggests these Homo sapiens genes: PTEN, APC, CTNNB1, MIR21, RUNX2
